MNXR168265: tRNA (cytidine(34)-2'-O)-methyltransferase

Reaction: cytidine(34) in tRNA + S-adenosyl-L-methionine = 2'-O-methylcytidine(34) in tRNA + S-adenosyl-L-homocysteine
Not balanced or not checked.
Compounds:
- cytidine(34) in tRNA (MNXM1090043; rheaG:10331)
- S-adenosyl-L-methionine (MNXM1363767; chebi:59789), C15H23N6O5S, charge 1, SMILES C[S+](CC[C@H]([NH3+])C(=O)[O-])C[C@H]1O[C@@H](N2C=NC3=C2N=CN=C3N)[C@H](O)[C@@H]1O
- 2'-O-methylcytidine(34) in tRNA (MNXM1090044; rheaG:10332)
- S-adenosyl-L-homocysteine (MNXM1102167; chebi:57856), C14H20N6O5S, charge 0, SMILES NC1=NC=NC2=C1N=CN2[C@@H]1O[C@H](CSCC[C@H]([NH3+])C(=O)[O-])[C@@H](O)[C@H]1O
EC numbers: 2.1.1.207 (tRNA (cytidine(34)-2'-O)-methyltransferase)

The same reaction in each source database:
- Rhea 43084: cytidine(34) in tRNA + S-adenosyl-L-methionine = 2'-O-methylcytidine(34) in tRNA + S-adenosyl-L-homocysteine + H(+)
